Regulon: HcpR regulon
Species: Anaerocellum thermophilum DSM 6725
Database: RegPrecise 3
Biological process: Nitrosative stress response
Effector: Nitric oxide
Regulator family: CRP
Regulator locus tag: Athe_1171
Regulog: HcpR - Thermoanaerobacterales
Regulator type: Transcription factor
Regulation mode: activator
Size: 3 genes in 2 operons
Method: comparative genomics reconstruction; positions are relative to the first gene's start codon

Regulated operons:
Operon hcpR
  Site: GGTAACATATGTTACA at -49 (score 6.6)
  hcpR (Athe_1171): Nitric oxide-resposive transcriptional regulator HcpR, Crp family
Operon frdX-hcp
  Site: TGTAACATATGTTACC at -77 (score 6.6)
  frdX (Athe_1172): 4Fe-4S ferredoxin iron-sulfur binding domain protein
  hcp (Athe_1173): Hydroxylamine reductase (EC 1.7.-.-)
